Digalactosylceramide (cpd03652) in ModelSEED biochemistry

formula C31H56NO13R, charge 0, mass 651.0; SMILES *C(=O)N[C@@H](CO[C@@H]1O[C@H](CO)[C@H](O[C@H]2O[C@H](CO)[C@H](O)[C@H](O)[C@H]2O)[C@H](O)[C@H]1O)[C@H](O)/C=C/CCCCCCCCCCCCC

Synonyms: Digalactosylceramides; Gal-alpha1->4Gal-beta1->1'Cer; a digalactosylceramide

KEGG C06126; MetaCyc Digalactosylceramides; BiGG digalside_hs

Formed in:
- UDP-galactose + Cerebroside <=> UDP + H+ + Digalactosylceramide (rxn02820, EC 2.4.1.-)
- Digalactosylceramide [inside] <=> Digalactosylceramide [outside] (rxn33599)
- A-GALACTOSYLCERAMIDE + UDP-D-galactopyranose <=> UDP + H+ + Digalactosylceramide (rxn46384, EC 2.4.1.241)
Consumed in:
- H2O + Digalactosylceramide <=> Galactose + Cerebroside (rxn02822, EC 3.2.1.22)
- 3-phosphoadenylylsulfate + Digalactosylceramide <=> Adenosine 3-5-bisphosphate + H+ + Digalactosylceramidesulfate (rxn06854, EC 2.8.2.11)
- H2O + Digalactosylceramide <=> Galactose + Cerebroside (rxn11587, EC 3.2.1.22)
- H2O + Digalactosylceramide <=> beta D-Galactose + Cerebroside (rxn15444, EC 3.2.1.22)
- H2O + Digalactosylceramide <=> alpha-D-Galactose + Cerebroside (rxn15445, EC 3.2.1.22)